2 reactions in ModelSEED biochemistry, ordered through shared intermediates.

1. rxn02900 | (2-Aminoethyl)phosphonate:pyruvate aminotransferase | Pyruvate + Ciliatine <=> L-Alanine + Phosphonoacetaldehyde | EC 2.6.1.37; dG'0 0.4 +/- 0.0 kcal/mol (openTECR)
2. rxn22959 | phosphonoacetaldehyde dehydrogenase | H2O + NAD + Phosphonoacetaldehyde => NADH + 2 H+ + Fosfonet | EC 1.2.1.-; dG'0 -9.4 +/- 0.6 kcal/mol (eQuilibrator)

These steps belong to the MetaCyc pathway 2-aminoethylphosphonate degradation II.
Classes: ; Phosphorus Compound Metabolism; Inorganic Nutrient Metabolism; Degradation/Utilization/Assimilation